NAD(+) biosynthesis in Rhodopirellula baltica (strain DSM 10527 / NCIMB 13988 / SH1)

Class: Cofactor biosynthesis

Sub-pathway: deamido-NAD(+) from nicotinate D-ribonucleotide
Step 1 of 1: Probable nicotinate-nucleotide adenylyltransferase, gene nadD (RB8455), UniProt Q7UFN6, EC 2.7.7.18
  nicotinate beta-D-ribonucleotide + ATP + H(+) = deamido-NAD(+) + diphosphate [RHEA:22860]
  Function: Catalyzes the reversible adenylation of nicotinate mononucleotide (NaMN) to nicotinic acid adenine dinucleotide (NaAD).
  Evidence for the pathway: by sequence model

Sub-pathway: quinolinate from iminoaspartate
Step 1 of 1: Quinolinate synthase, gene nadA (RB7425), UniProt Q7UNR5, EC 2.5.1.72
  iminosuccinate + dihydroxyacetone phosphate => quinolinate + phosphate + 2 H2O + H(+) [RHEA:25888]
  Cofactors: [4Fe-4S] cluster
  Location: Cytoplasm
  Function: Catalyzes the condensation of iminoaspartate with dihydroxyacetone phosphate to form quinolinate.
  Evidence for the pathway: by sequence model
